Enzyme: STYK1
Organism: Homo sapiens
Modification: phosphorylation
Protein name: Tyrosine-protein kinase STYK1

Substrates and sites (the sources may list a subunit or partner of the modifying enzyme):
BECN1: Ser90 [PhosphoSite, REACH, SIGNOR; PMID 31696776]; Ser93 [PhosphoSite]